MNXR177407: RXN-9094.c

Reaction: UDP + Glucuronoxylans = UDP-alpha-D-glucuronate + 1-4-beta-Xylan
Not balanced or not checked.
Compounds:
- UDP (MNXM1102128; chebi:58223), C9H11N2O12P2, charge -3, SMILES O=C1C=CN([C@@H]2O[C@H](COP(=O)([O-])OP(=O)([O-])[O-])[C@@H](O)[C@H]2O)C(=O)N1
- Glucuronoxylans (MNXM739941; seedM:cpd27176), C32H46O29*2, charge -2, SMILES [*]O[C@@H]1OC[C@@H](O[C@@H]2OC[C@@H](O[C@@H]3OC[C@@H](O[C@@H]4OC[C@@H](O[*])[C@H](O[C@H]5O[C@H](C(=O)[O-])[C@@H](O)[C@H](O)[C@H]5O)[C@H]4O)[C@H](O)[C@H]3O[C@H]3O[C@H](C(=O)[O-])[C@@H](O)[C@H](O)[C@H]3O)[C@H](O)[C@H]2O)[C@H](O)[C@H]1O
- UDP-alpha-D-glucuronate (MNXM1104890; chebi:58052), C15H19N2O18P2, charge -3, SMILES O=C1C=CN([C@@H]2O[C@H](COP(=O)([O-])OP(=O)([O-])O[C@H]3O[C@H](C(=O)[O-])[C@@H](O)[C@H](O)[C@H]3O)[C@@H](O)[C@H]2O)C(=O)N1
- 1-4-beta-Xylan (MNXM338665; seedM:cpd21757), C20H32O17*2, charge 0, SMILES [*]O[C@@H]1OC[C@@H](O[C@@H]2OC[C@@H](O[C@@H]3OC[C@@H](O[C@@H]4OC[C@@H](O[*])[C@H](O)[C@H]4O)[C@H](O)[C@H]3O)[C@H](O)[C@H]2O)[C@H](O)[C@H]1O
EC numbers: 2.4.1.-

The same reaction in each source database:
- ModelSEED rxn25366 (RXN-9094.c): UDPglucuronate + 1-4-beta-Xylan = UDP + Glucuronoxylans
